Pathway figure: Gene and pathway interaction networks obtained after functional enrichment analysis using ClueGO, a Cytoscape plug-in
Paper: Integrative gene ontology and network analysis of coronary artery disease associated genes suggests potential role of ErbB pathway gene EGFR. Madankumar Ghatge, et al. Mol Med Rep. 2018 Mar;17(3):4253-4264. PMC5802197, F4

Caption: Gene and pathway interaction networks obtained after functional enrichment analysis using ClueGO, a Cytoscape plug-in. The red nodes are the hub genes; remaining genes are presented in violet color. The same color code was used for pathway nodes and their corresponding edges to highlight the cross talk between the pathways. All the represented pathways here are highly significant following a Benjamini-Hochberg correction. Pathway enrichment analysis and visualization was performed in Cytoscape version 3.0.2.
